enviPath rule bt0067-4013: Lactam + secondary Amide > Aminecarboxylate + Carboxylate + primary Amine

SMIRKS Representation
[H:5][#7:1](-[#6,#7:7])-[#6:3](-[#1,#6:6])=[O:4]>>[#8-]-[#6:3](-[#1,#6:6])=[O:4].[H:5][#7:1]-[#6,#7:7]
Reactant SMARTS
[H:5][#7:1](-[#6,#7:7])-[#6:3](-[#1,#6:6])=[O:4]
Reactant Filter SMARTS
Product SMARTS
[#8-]-[#6:3](-[#1,#6:6])=[O:4].[H:5][#7:1]-[#6,#7:7]
Product Filter SMARTS
Included in Composite Rules
bt0067
Scenarios
Reactions
Eawag BBD reaction r0448 Eawag BBD reaction r1030 Eawag BBD reaction r1086 Eawag BBD reaction r1093 Eawag BBD reaction r1094 Eawag BBD reaction r1095 Eawag BBD reaction r1096 Eawag BBD reaction r1097 Eawag BBD reaction r1336 Eawag BBD reaction r1454 Eawag BBD reaction r1474 Eawag BBD reaction r1629 Eawag BBD reaction r1695 Eawag BBD reaction r1699
Pathways
Alachlor Caprolactam Isoniazid N-Cyclohexylisocyanide Nitrofen Nylon Oligomer Quinaldine Thiamin
